MNXR106949: acetoacetyl-CoA hydrolase

Reaction: acetoacetyl-CoA (MNXM1103802) + H2O (WATER) = H(+) (MNXM1) + CoA (MNXM727276) + acetoacetate (MNXM729595)
Mass and charge balanced.
Compounds:
- acetoacetyl-CoA (MNXM1103802; chebi:57286), C25H36N7O18P3S, charge -4, SMILES CC(=O)CC(=O)SCCNC(=O)CCNC(=O)[C@H](O)C(C)(C)COP(=O)([O-])OP(=O)([O-])OC[C@H]1O[C@@H](N2C=NC3=C2N=CN=C3N)[C@H](O)[C@@H]1OP(=O)([O-])[O-]
- H2O (WATER; mnx:WATER), H2O, charge 0, SMILES [H]O[H]
- H(+) (MNXM1; mnx:PROTON), H, charge 1, SMILES [H+]
- CoA (MNXM727276; chebi:57287), C21H32N7O16P3S, charge -4, SMILES CC(C)(COP(=O)([O-])OP(=O)([O-])OC[C@H]1O[C@@H](N2C=NC3=C2N=CN=C3N)[C@H](O)[C@@H]1OP(=O)([O-])[O-])[C@@H](O)C(=O)NCCC(=O)NCCS
- acetoacetate (MNXM729595; chebi:13705), C4H5O3, charge -1, SMILES CC(=O)CC(=O)[O-]
EC numbers: 3.1.2.11 (acetoacetyl-CoA hydrolase)

The same reaction in each source database:
- KEGG R01358 (acetoacetyl-CoA hydrolase): Acetoacetyl-CoA + H2O <=> Acetoacetate + CoA
- MetaCyc ACETOACETYL-COA-HYDROLASE-RXN: H2O + acetoacetyl-CoA => H+ + acetoacetate + coenzyme A
- Rhea 15673: acetoacetyl-CoA + H2O = acetoacetate + CoA + H(+)
- ModelSEED rxn00989 (Acetoacetyl-CoA hydrolase; R01358; acetoacetyl CoA deacylase; acetoacetyl coenzyme A deacylase; acetoacetyl coenzyme A hydrolase; acetoacetyl-CoA hydrolase): H2O + Acetoacetyl-CoA = CoA + H+ + Acetoacetate
